Lipid Metabolism:Steroid biosynthesis in an organism that the file does not name
Subsystem of OptFlux repository model iCY1106, a genome-scale metabolic model of an organism that the file does not name. It holds 38 reactions and 23 genes.

reaction | equation | compartment | EC | gene rule | PMID
squalene monooxygenase | H+ + NADPH + oxygen + squalene -> H2O + NADP+ + (s)-2,3-epoxysqualene | cytoplasm | 1.14.13.132 | MA-184-86 | -
Lanosterol synthase | (s)-2,3-epoxysqualene -> lanosterol | cytoplasm | 5.4.99.7 | MA-210-65 | -
sterol 14-demethylase | 2 H+ + 3 NADPH + 3 oxygen + lanosterol -> 4 H2O + 3 NADP+ + formate + 4,4-dimethylcholesta-8,14,24-triene-3-ol | cytoplasm | 1.14.13.70 | MA-112-134 | -
delta14-sterol reductase;C-14 sterol reductase (cG24) | H+ + NADPH + 4,4-dimethylcholesta-8,14,24-triene-3-ol -> NADP+ + 14-demethyllanosterol;4,4-dimethylcholesta-8,24-diene-3-ol | cytoplasm | 1.3.1.70 | (MA-323-203) or (MA-101-303) or (MA-334-358) | -
methylsterol monooxygenase;C-4 sterol methyl oxidase (cG25) | 2 H+ + 3 NADPH + 3 oxygen + 14-demethyllanosterol;4,4-dimethylcholesta-8,24-diene-3-ol -> 4 H2O + 3 NADP+ + 4alpha-nethylzymosterol-4-carboxylate;4-methylcholesta-8,24-diene-3-ol-4-carboxylate | cytoplasm | 1.14.13.72 | (MA-213-210) or (MA-101-303) or (MA-334-202) | -
C-4 sterol decarboxylase (cG26);sterol-4alpha-carboxylate 3-dehydrogenase (decarboxylating) | NADP+ + 4alpha-nethylzymosterol-4-carboxylate;4-methylcholesta-8,24-diene-3-ol-4-carboxylate -> NADPH + CO2 + 4-methylcholesta-8,24-diene-3-ol | cytoplasm | 1.1.1.170 | MA-120-259 | -
3-keto-steroid reductase | H+ + NADPH + 4-methylcholesta-8,24-diene-3-ol -> NADP+ + 4alpha-methyl-zymosterol | cytoplasm | 1.1.1.270 | MA-317-29 | -
none enzyme | 4alpha-methyl-zymosterol <-> zymosterol | cytoplasm | - | - | -
cholestenol Delta-isomerase | zymosterol -> 5alpha-Cholesta-7,24-dien-3beta-ol | cytoplasm | 5.3.3.5 | MA-073-294 | -
delta24-sterol reductase | H+ + NADPH + 5alpha-Cholesta-7,24-dien-3beta-ol -> NADP+ + 5alpha-Cholest-7-en-3beta-ol | cytoplasm | 1.3.1.72 | - | -
cholestenol Delta-isomerase | 5alpha-Cholest-7-en-3beta-ol <-> 5alpha-Cholest-8-en-3beta-ol | cytoplasm | 5.3.3.5 | MA-073-294 | -
lathosterol oxidase | H+ + NADH + oxygen + 5alpha-Cholest-7-en-3beta-ol -> 2 H2O + nad+ + Provitamin D3 | cytoplasm | 1.14.21.6 | MA-182-95 | -
7-dehydrocholesterol reductase | H+ + NADH + Provitamin D3 -> nad+ + cholesterol | cytoplasm | 1.3.1.21 | MA-114-1 | -
Diacylglycerol - sterol O-acyltransferase | cholesterol + acyl-coa <-> 4 H+ + CoA + cholesterol ester | cytoplasm | 2.3.1.26 | MA-101-41 | -
Triglyceride lipase-cholesterol esterase | H2O + cholesterol ester -> H+ + carboxylate + cholesterol | cytoplasm | 3.1.1.13 | MA-073-506 | -
1,2-Diacyl-sn-glycerol:sterol O-acyltransferase | cholesterol ester + 1-monoglycerides -> 1,2-Diacyl-sn-glycerol + cholesterol | cytoplasm | 3.1.1.3 | (MA-073-506) or (MA-073-185) or (MA-323-65) or (MA-101-415) or (MA-213-627) | -
7-dehydrocholesterol reductase | H+ + NADPH + Provitamin D3 -> NADP+ + cholesterol | cytoplasm | 1.3.1.21 | MA-114-1 | -
lathosterol oxidase | H+ + NADPH + oxygen + 5alpha-Cholest-7-en-3beta-ol -> 2 H2O + NADP+ + Provitamin D3 | cytoplasm | 1.14.21.6 | MA-182-95 | -
lathosterol oxidase | NADPH + 5alpha-Cholesta-7,24-dien-3beta-ol -> 3 H+ + NADP+ + 7-Dehydrodesmosterol | cytoplasm | 1.14.21.6 | MA-182-95 | -
7-dehydrocholesterol reductase | H+ + NADPH + 7-Dehydrodesmosterol -> NADP+ + Desmosterol | cytoplasm | 1.3.1.21 | MA-114-1 | -
delta24-sterol reductase | H+ + NADPH + zymosterol -> NADP+ + 5alpha-Cholest-8-en-3beta-ol | cytoplasm | 1.3.1.72 | - | -
sterol 24-C-methyltransferase | s-adenosyl-l-methionine + zymosterol -> H+ + s-adenosyl-l-homocysteine + fecosterol | cytoplasm | 2.1.1.41 | MA-073-295 | -
lanosterol delta24-reductase | H+ + NADPH + lanosterol -> NADP+ + 24,25-Dihydrolanosterol | cytoplasm | 1.3.1.72 | - | -
delta24-sterol reductase | H+ + NADPH + 7-Dehydrodesmosterol -> NADP+ + Provitamin D3 | cytoplasm | 1.3.1.72 | - | -
sterol 24-C-methyltransferase | s-adenosyl-l-methionine + zymosterol -> H+ + s-adenosyl-l-homocysteine + fecosterol | mitochondrion | 2.1.1.41 | MA-073-295 | -
sterol 24-C-methyltransferase | s-adenosyl-l-methionine + zymosterol -> H+ + s-adenosyl-l-homocysteine + fecosterol | peroxisome | 2.1.1.41 | (MA-073-295) or (MA-101-514) | -
lathosterol oxidase | NADP+ + Episterol -> H+ + NADPH + ergosta-5,7-dienol | cytoplasm | 1.14.21.6 | MA-182-95 | -
sterol 24-C-methyltransferase | s-adenosyl-l-methionine + Cycloartenol -> H+ + s-adenosyl-l-homocysteine + 24-Methylenecycloartanol | mitochondrion | 2.1.1.41 | MA-073-295 | -
sterol 24-C-methyltransferase | s-adenosyl-l-methionine + Cycloartenol -> H+ + s-adenosyl-l-homocysteine + 24-Methylenecycloartanol | cytoplasm | 2.1.1.41 | MA-101-54 | -
sterol 24-C-methyltransferase | s-adenosyl-l-methionine [peroxisome] + Cycloartenol [peroxisome] -> H+ [mitochondrion] + s-adenosyl-l-homocysteine [peroxisome] + 24-Methylenecycloartanol [peroxisome] | several | 2.1.1.41 | MA-073-295 | -
sterol 14-demethylase | 2 H+ + 3 NADPH + 3 oxygen + Obtusifoliol -> 4 H2O + 3 NADP+ + formate + 4alpha-Methyl-5alpha-ergosta-8,14,24(28)-trien-3beta-ol | cytoplasm | 1.14.13.70 | MA-112-134 | -
Delta14-sterol reductase | H+ + NADPH + 4alpha-Methyl-5alpha-ergosta-8,14,24(28)-trien-3beta-ol -> NADP+ + 4alpha-Methylfecosterol | cytoplasm | 1.3.1.70 | (MA-323-203) or (MA-101-303) | -
cholestenol Delta-isomerase | 4alpha-Methylfecosterol <-> 24-Methylenelophenol | cytoplasm | 5.3.3.5 | MA-073-294 | -
lathosterol oxidase | Episterol -> 2 H+ + 5-Dehydroepisterol | cytoplasm | 1.14.21.6 | MA-182-95 | -
7-dehydrocholesterol reductase | 24-Methylenecholesterol -> 2 H+ + 5-Dehydroepisterol | cytoplasm | 1.3.1.21 | MA-114-1 | -
lathosterol oxidase | delta7-Avenasterol -> 2 H+ + 5-Dehydroavenasterol | cytoplasm | 1.14.21.6 | MA-182-95 | -
7-dehydrocholesterol reductase | H+ + NADPH + 5-Dehydroavenasterol -> NADP+ + Isofucosterol | cytoplasm | 1.3.1.21 | MA-114-1 | -
delta24(24(1))-sterol reductase | H+ + NADPH + 5,7,22,24(28)-ergostatetraenol -> NADP+ + ergosterol | cytoplasm | 1.3.1.71 | MA-270-163 | -